MNXR188074: reaction in the MetaNetX namespace

Reaction: 2'-N-hydroxynocardicin C (MNXM164075) + 2 Oxidized-ferredoxins (MNXM588581) + H2O (WATER) = H(+) (MNXM1) + nocardicin C (MNXM64823) + 2 Reduced-ferredoxins (MNXM681091) + O2 (MNXM735438)
Mass and charge balanced.

The same reaction in each source database:
- ModelSEED rxn48566: O2 + H+ + Nocardicin C + 2 Reduced-ferredoxins = H2O + 2 Oxidized-ferredoxins + 2'-N-hydroxy-nocardicin c
